Pathway figure: Design, synthesis and evaluation of 4,7-disubstituted 8-methoxyquinazoline derivatives as potential cytotoxic agents targeting Beta-catenin/TCF4 signaling pathway
Paper: Design, synthesis and evaluation of 4,7-disubstituted 8-methoxyquinazoline derivatives as potential cytotoxic agents targeting β-catenin/TCF4 signaling pathway. Kaushik Neogi, et al. Transl Oncol. 2022 May;19:101395. PMC8938628, F12
Automatic matches of the figure's words to Homo sapiens gene names (unchecked): TCF4, APC, CTNNB1, BCL9, GSK3B, LRP6, LRP5

Caption: Figure
